Pathway figure: A model for the relation of BocMBF1c and other hormones
Paper: Cloning and Expression Analysis of the BocMBF1c Gene Involved in Heat Tolerance in Chinese Kale. Lifang Zou, et al. Int J Mol Sci. 2019 Nov;20(22):5637. PMC6888671, F8

Caption: A model for the relation of BocMBF1c and other hormones. abscisic acid (ABA) and ethylene (ET) and jasmonic acid (JA)/MeJA activate ABRE binding factors (ABFs)/ABRE and Ethylene response factor1 (ERF1), respectively. ABFs/ABRE and ERF1 then upregulate the BocMBF1c gene by interacting with cis-elements in the promoter region. The BocMBF1c protein can regulate the salicylic acid (SA) and ethylene (ET) heat stress responsive pathway. High concentrations of SA and ET will inhibit the expression of BocMBF1c through negative feedback.
